A compound

[Properties]
* Formula: C42H55NO7
* Exact mass: 685.3979
* Mol weight: 685.89

[Reactions]
* Lolitrem E + NADPH + Oxygen + H+ <=> this compound + NADP+ + 2 H2O (R10368, EC 1.14.21.-)
* 20,21-Diprenylterpendole C + 3 Oxygen + 3 NADPH + 3 H+ <=> this compound + 3 NADP+ + 4 H2O (R10694, EC 1.14.13.-)

[Pathways]
* Indole diterpene alkaloid biosynthesis (map00403)
* Biosynthesis of secondary metabolites (map01110)

[Classification]
* Natural toxins > Fungal toxins > Mycotoxins > Indole diterpene alkaloids
* Secondary metabolites in pathway maps [br08011.html] > Biosynthetic pathways and modules of secondary metabolites

This compound is Lolitrem B.
KEGG compound C20551

[Cross-references]
* CAS: 81771-19-9
* PubChem: 172232290
